Pathway figure: To Join or Not to Join: Decision Points Along the Pathway to Double-Strand Break Repair vs. Chromosome End Protection
Paper: To Join or Not to Join: Decision Points Along the Pathway to Double-Strand Break Repair vs. Chromosome End Protection. Stephanie M. Ackerson, et al. Front Cell Dev Biol. 2021;9:708763. PMC8311741, F3
Possible Homo sapiens genes, matched automatically to the figure's text: RAD51

Caption: Key decision points in the repair of DSBs by HR. (1) The DNA ends are bound by either MRN or the Ku70/80 heterodimer. Binding and retention of MRN will shift repair toward HR and the binding of Ku shifts repair toward to NHEJ. (2) Short range resection by MRN. (3) Long-range resection of the DNA and RPA binding. (4) RPA is exchanged for RAD51, which facilitates strand invasion, DNA synthesis and HR repair.
